Regulon: NrtR regulon
Species: Trichodesmium erythraeum IMS101
Database: RegPrecise 3
Biological process: NAD biosynthesis
Effector: Adenosine diphosphate ribose
Regulator family: NrtR
Regulator locus tag: Tery_0320
Regulog: NrtR - Cyanobacteria
Regulator type: Transcription factor
Regulation mode: repressor
Size: 2 genes in 2 operons
Method: comparative genomics reconstruction; positions are relative to the first gene's start codon

Regulated operons:
- nadA. Site: TTATAGTATAATTCATCAAAC at -85 (score 4.6). Genes: nadA (Tery_2446): Quinolinate synthetase (EC 4.1.99.-).
- pncB. Site: ATATAGTAAGAATAACTATAA at -173 (score 5.9). Genes: pncB (Tery_0318): Nicotinate phosphoribosyltransferase (EC 2.4.2.11).
